1-Aminopropan-2-ol (cpd02039) in ModelSEED biochemistry

formula C3H10NO, charge 1, mass 76.0; SMILES C[C@@H](O)C[NH3+]; InChIKey HXKKHQJGJAFBHI-GSVOUGTGSA-O

Synonyms: (2R)-2-hydroxypropan-1-aminium; (R)-1-Amino-2-propanol; (R)-1-Aminopropan-2-ol; 2-HYDROXY-PROPYL-AMMONIUM

KEGG C03194; ChEBI 42677; BiGG appl

Consumed in:
- NAD + 1-Aminopropan-2-ol <=> NADH + H+ + Aminoacetone (rxn02667, EC 1.1.1.75)
- 6 NH3 + 1-Aminopropan-2-ol + Cobyrinate <=> 7 H2O + 2 H+ + Cobinamide (rxn03385)
- 1-Aminopropan-2-ol + Adenosylcobyric acid <=> H2O + Adenosyl cobinamide (rxn03541, EC 3.5.1.90)
- ATP + 1-Aminopropan-2-ol + Adenosylcobyric acid <=> ADP + Phosphate + H+ + Adenosyl cobinamide (rxn05054, EC 6.3.1.10)
- ATP + 1-Aminopropan-2-ol <=> ADP + H+ + (R)-1-Aminopropan-2-yl phosphate (rxn10439)